DAPP1 (Homo sapiens): relations recorded in NCI Pathway Interaction Database
These relations were computed from reaction records, so a cited paper may support only one of the underlying steps.

DAPP1 has its state changed by INPPL1 [PMID 1374684, 1381348, 2466336, 2833705, 7543144, 7556092 and 131 more].